Curated chemical-gene interactions, Comparative Toxicogenomics Database
Organism: Rattus norvegicus

The compound results in increased phosphorylation of protein:
- Pparg, Ppargc1a, Prkaa1, Stk11 (PMID 33676887)

Interactions in context:
- [the compound co-treated with AGT protein] inhibits the reaction [dorsomorphin results in decreased phosphorylation of PRKAA1 protein] (PMID 33676887)
- the compound inhibits the reaction [AGT protein results in decreased expression of GJA1 protein] (PMID 33676887)
- the compound inhibits the reaction [AGT protein results in decreased expression of GJA5 protein] (PMID 33676887)
- the compound inhibits the reaction [AGT protein results in increased expression of MMP2 protein] (PMID 33676887)
- the compound inhibits the reaction [AGT protein results in increased expression of TGFB1 protein] (PMID 33676887)
- the compound inhibits the reaction [AGT protein results in increased phosphorylation of RELA protein] (PMID 33676887)
- the compound inhibits the reaction [AGT protein results in increased phosphorylation of STK11 protein] (PMID 33676887)
- [AGT protein co-treated with the compound] results in increased phosphorylation of PRKAA1 protein (PMID 33676887)
- dorsomorphin inhibits the reaction [the compound inhibits the reaction [AGT protein results in decreased expression of GJA5 protein]] (PMID 33676887)
- dorsomorphin inhibits the reaction [[AGT protein co-treated with the compound] results in increased phosphorylation of PRKAA1 protein] (PMID 33676887)
- dorsomorphin inhibits the reaction [the compound results in increased phosphorylation of PPARG protein] (PMID 33676887)
- SB 239063 inhibits the reaction [the compound results in increased phosphorylation of PPARG protein] (PMID 33676887)
- dorsomorphin inhibits the reaction [the compound results in increased phosphorylation of PPARGC1A protein] (PMID 33676887)
- SB 239063 inhibits the reaction [the compound results in increased phosphorylation of PPARGC1A protein] (PMID 33676887)
- 1-(6-((3-methoxyestra-1,3,5(10)-trien-17-yl)amino)hexyl)-1H-pyrrole-2,5-dione inhibits the reaction [the compound results in increased phosphorylation of STK11 protein] (PMID 33676887)
- 2-(1-(3-dimethylaminopropyl)-5-methoxyindol-3-yl)-3-(1H-indol-3-yl)maleimide inhibits the reaction [the compound results in increased phosphorylation of STK11 protein] (PMID 33676887)

Effects on cell and tissue processes:
- the compound inhibits the reaction [AGT protein results in increased collagen fibril organization], in Heart Atria, Myocardium (PMID 33676887)
- the compound inhibits the reaction [AGT protein affects regulation of heart rate], in Heart (PMID 33676887)
- dorsomorphin inhibits the reaction [the compound inhibits the reaction [AGT protein affects regulation of heart rate]], in Heart (PMID 33676887)

Compound: 25-hydroxyprotopanaxadiol (MeSH C529607)
